Organism: Salmonella paratyphi B (strain ATCC BAA-1250 / SPB7)

Sub-pathway: beta-alanine from L-aspartate
Step 1 of 1: Aspartate 1-decarboxylase, gene panD (SPAB_00222), UniProt A9MZS9, EC 4.1.1.11
  L-aspartate + H(+) = beta-alanine + CO2 [RHEA:19497]
  Cofactors: pyruvate
  Location: Cytoplasm
  Function: Catalyzes the pyruvoyl-dependent decarboxylation of aspartate to produce beta-alanine.
  Evidence for the pathway: by sequence model

Sub-pathway: (R)-pantothenate from (R)-pantoate and beta-alanine
Step 1 of 1: Pantothenate synthetase, gene panC (SPAB_00223), UniProt A9MZT0, EC 6.3.2.1
  (R)-pantoate + beta-alanine + ATP = (R)-pantothenate + AMP + diphosphate + H(+) [RHEA:10912]
  Location: Cytoplasm
  Evidence for the pathway: by sequence model

Pathway: (R)-pantothenate biosynthesis (cofactor biosynthesis) in Salmonella paratyphi B (strain ATCC BAA-1250 / SPB7).
